TNF-driven cell death in donor organ as a barrier to immunological tolerance
TNF-driven cell death in donor organ as a barrier to immunological tolerance. Rosalind L. Ang, et al. Curr Opin Organ Transplant. ;24(1):12-19. PMC6597188, F1

(A) In most cells, there are two sequential cell death checkpoints in the TNFR1 signaling pathway and ligand binding to TNFR1 does not trigger cell death. The early checkpoint occurs when RIPK1 is modified by K63- and M1-linked poly-ubiquitin chains catalyzed by the TRAF2/cIAP1/2 and LUBAC E3 ligases, respectively. RIPK1 is in a pro-survival mode and is prevented from associating with the FADD/CASPASE 8 death-signaling complex. This checkpoint is reinforced by IKK-mediated phosphorylation of RIPK1 and CYLD to further inhibit their death-signaling capabilities. The late checkpoint occurs when NFκB translocates to the nucleus to upregulate expression of pro-survival genes. If these checkpoints function properly, cells do not die in response to TNF.(B) Failure in the early checkpoint occurs when ubiquitination of RIPK1 is impaired. This can happen when expression or activity of the ubiquitin E3 ligases (e.g., TRAF2, cIAP1/2, LUBAC) is blocked, or when the expression or activity of deubiquitinases (e.g., CYLD) is elevated. A reduction in ubiquitin chains on RIPK1 promotes its interaction with FADD and CASPASE 8 to induce apoptosis, or with RIPK3 to induce necroptosis if apoptosis is inhibited. The RIPK1-dependent death can then lead to inflammation.

Candidate Homo sapiens genes, from OCR of the figure and alias matching: TNF, TRADD, TRAF2, CYLD, FADD, RIPK3, MLKL
